1 reaction in ModelSEED biochemistry, ordered through shared intermediates.

1. rxn05091 | 1,2-dihydroxy-5-(methylthio)pent-1-en-3-one:oxygen oxidoreductase (formate- and CO-forming) | O2 + 1,2-dihydroxy-3-keto-5-methylthiopentene => Formate + H+ + CO + 3-Methylthiopropionate | EC 1.13.11.53

The MetaCyc pathway above is 3-methylthiopropanoate biosynthesis.
Classes: Sulfur-Containing Secondary Compound Biosynthesis; Secondary Metabolite Biosynthesis